CD37: innate immunity interactions
Curated in InnateDB. Organism: Homo sapiens.

CLEC7A interacts with CD37 (physical association). coimmunoprecipitation, B cell, Burkitt lymphoma cell line, PMID 17182550